SynGO synapse annotation of Elfn2
Organism: Mus musculus
Type: Gene Ontology causal activity model
Rationale: Binding to ELFN2 in trans promotes membrane localization and alters pharmacological properties of group III mGluRs (Figure 2). Knockdown of ELFN2 impairs glutamatergic transmission at CA3-CA1 synapses (Figure 3). Experimental description: from figure legend: "Representative immunoblots for ELFN2 of subcellular fractionation of wild-type mouse brain" antibody; ELFN2, Sigma Cat#HPA000781 (1:1000)
Gene products: Elfn2

Annotated activities:
1. activity of Elfn2 [cell-based assay, direct assay, electrophysiology assay, knockout, over expression analysis: PMID 31485013]
   part of: synaptic membrane adhesion [PMID 31485013]